# translocation and assembly module TamB
KEGG ortholog K09800
Symbol: tamB

[Functional classification]
- KEGG Orthology (KO) > Brite Hierarchies > Protein families: signaling and cellular processes > Transporters
- Transporters > Other transporters > Pores ion channels

[Genes in model organisms]
- Escherichia coli K-12 MG1655: tamB
- Pseudomonas aeruginosa PAO1: PA2542
- Synechocystis sp. PCC 6803: sll1586

[Cross-references]
- COG: COG2911

[References]
- Selkrig J et al. Discovery of an archetypal protein transport system in bacterial outer membranes. Nat Struct Mol Biol 19:506-10, S1 (2012) doi:10.1038/nsmb.2261
